Pathway figure: Inputs and outputs of the suprachiasmatic nucleus (SCN)
Paper: Circadian Rhythm Disturbances in Mood Disorders: Insights into the Role of the Suprachiasmatic Nucleus. Chelsea A. Vadnie, et al. Neural Plast. 2017;2017:1504507. PMC5694588, F1

Caption: Inputs and outputs of the suprachiasmatic nucleus (SCN). (a) The main inputs to the SCN come from the intrinsically photosensitive retinal ganglion cells (ipRGCs), median raphe (MnR), and intergeniculate leaflet (IGL) (as reviewed in []). The retinohypothalamic tract (RHT) originates from ipRGCs and primarily terminates in the SCN. The RHT terminals release glutamate (Glu) and pituitary adenylate cyclase-activating polypeptide, which entrain the SCN to the light-dark cycle [, ]. ipRGCs also project to the IGL []. The pathway from the IGL to the SCN is called the geniculohypothalamic tract (GHT). GHT terminals release GABA and neuropeptide Y onto the SCN (as reviewed in []). GHT relays photic and nonphotic information to the SCN. The SCN also receives input from midbrain raphe nuclei, directly from the MnR and indirectly from the dorsal raphe (DR) through the IGL []. Serotonergic (5HT) signaling in the SCN modulates the effects of photic cues and plays a major role in the effects of nonphotic cues [, ]. (b) The SCN projects to other areas of the hypothalamus, including the paraventricular nucleus (PVN), dorsomedial nucleus (DMH), and the medial preoptic area (MPOA) (as reviewed in []). The SCN also directly projects to areas outside of the hypothalamus, such as the paraventricular nucleus of the thalamus (PVT), septum (Sptm), and lateral habenula (LHb). The SCN indirectly projects to the ventral tegmental area (VTA), locus coeruleus (LC), and DR [, ].
